tanshinone
organism not stated, Comparative Toxicogenomics Database, MeSH C021751

Interactions in context:
- tanshinone analog inhibits the reaction [TLR4 protein binds to TLR4 protein] (PMID 29906494)
